Relations of Homo sapiens ST6GALNAC3 in Recon X, through Pathway Commons
Pathway Commons derived these pairs by rule from the database's reactions. Any PMIDs belong to those reactions, and may not test the pair.

ST6GALNAC3 catalyses a step that follows the step catalysed by SLC35A1 [PMID 9010752, 9644260, 10536037, 10742600, 11062056, 12668675 and 3 more]; ST3GAL2 [PMID 9266697].
ST6GALNAC3 catalyses a step that precedes the step catalysed by CHPT1 [PMID 10191259, 12221122]; SLC35A1 [PMID 9010752, 9644260, 10536037, 10742600, 11062056, 12668675 and 3 more]; ST6GALNAC2; ST8SIA5 [PMID 9199191].
ST6GALNAC3 controls consumption of CMP-N-acetyl-beta-neuraminate(2-) [PMID 10536037, 10742600, 11062056, 12668675, 16474139, 17123352]; alpha-Neu5Ac-(2->3)-beta-D-Gal-(1->3)-beta-D-GalNAc-(1->4)-beta-D-Gal-(1->4)-beta-D-Glc-(1<->1')-Cer.
ST6GALNAC3 controls production of alpha-N-acetylneuraminosyl-(2->3)-beta-D-galactosyl-(1->3)-N-acetyl-beta-D-galactosaminyl-(1->4)-[alpha-N-acetylneuraminosyl-(2->3)]-beta-D-galactosyl-(1->4)-beta-D-glucosyl-(1<->1')-N-acylsphingosine(2-); cytidine 5'-monophosphate(2-) [PMID 10536037, 10742600, 11062056, 12668675, 17123352].